RNA m6A methylation regulators in endometrial cancer (Review)
RNA m6A methylation regulators in endometrial cancer (Review). Siyi Shen, et al. Int J Oncol. 2022 Dec;61(6):155. PMC9635867, F1

Major roles of different m6A regulators in the occurrence and development of EC. (A) m6A methylation regulators METTL3/14, WTAP, FTO, ALKBH5, YTHDF1/2 and IGF2BP1 promote or inhibit the proliferation, invasion, metastasis and self-renewal of EC by regulating the m6A-related pathway. (B) m6A methylation regulator YTHDF2 promotes the proliferation of EC by downregulating the expression of lncRNA-FENDRR. EC, endometrial cancer; METTL3/14, methyltransferase-like 3/14; mTORC2, mammalian target of rapamycin complex 2; PHLPP2, pleckstrin homology domain and leucine-rich repeat protein phosphatase 2; WTAP, Wilms' tumor 1-associated protein; CAV1, caveolin-1; FTO, fat mass and obesity-associated protein; ALKBH5, AlkB homolog 5; HOXB13, homeobox B13; MMP-2/9, matrix metalloproteinases-2/9; IGF1R, insulin-like growth factor 1 receptor; COL1A1, collagen type I alpha 1; SOX2, sex-determining region Y-box 2; YTHDF1/2, YT521-B homology domain family 1/2; IRS1, insulin receptor substrate 1; IGF2BP1, IGF2 mRNA-binding protein 1; PEG10, paternally expressed gene 10; lncRNA, long non-coding RNA; SOX4, SRY-related HMG box transcription factor 4; m6A, N6-methyladenosine.

Candidate Homo sapiens genes, from OCR of the figure and alias matching: MTOR, YTHDF2, HOXB13, METTL3, METTL14, F10, PHLPP2, YTHDF1, CCND1, WTAP, CAV1, IGF1R, COL1A1, SOX2, FENDRR, IRS1, IGF2BP1, PEG10, SOX4
Candidate Mus musculus genes, from OCR of the figure and alias matching: Mtor, Ythdf2, Hoxb13, Mettl3, Mettl14, F10, Phlpp2, Ythdf1, Ccnd1, Wtap, Igf1r, Col1a1, Sox2, Fendrr, Irs1, Igf2bp1, Peg10, Sox4
